Signaling pathway of CaOx-induced ferroptosis in HK-2 cells and rat renal tissues
Role of ferroptosis induced by a high concentration of calcium oxalate in the formation and development of urolithiasis. Ziqi He, et al. Int J Mol Med. 2021 Jan;47(1):289-301. PMC7723503, F8

Signaling pathway of CaOx-induced ferroptosis in HK-2 cells and rat renal tissues. SLC7A11/SLC3A2, cystine/glutamate transport system; TF, transferrin; TRC, transferrin receptor; GPX4, glutathione peroxidase 4; ACSL4, Acyl-CoA synthetase long-chain family 4.

Text mining of the figure suggests these Homo sapiens genes: TF, GPX4, ACSL4, SLC3A2, SLC7A11
